kanamycin-B,2-oxoglutarate:oxygen oxidoreductase (deaminating, 2'-hydroxylating)
KEGG reaction R10312

Equation
Kanamycin B + 2-Oxoglutarate + Oxygen <=> 2'-Dehydrokanamycin A + Succinate + Ammonia + CO2

Compounds
* Oxygen (C00007, O2)
* CO2 (C00011, CO2)
* Ammonia (C00014, NH3)
* 2-Oxoglutarate (C00026, C5H6O5)
* Succinate (C00042, C4H6O4)
* Kanamycin B (C00825, C18H37N5O10)
* 2'-Dehydrokanamycin A (C20509, C18H34N4O11)

Substrate-product pairs
* Kanamycin B / 2'-Dehydrokanamycin A (RC00781)

Pathways
* Neomycin, kanamycin and gentamicin biosynthesis (map00524)
* Biosynthesis of secondary metabolites (map01110)

Enzymes
* kanamycin B dioxygenase (EC 1.14.11.37)

Orthologs
* kanamycin B dioxygenase (kanJ, kacB, K20574)

Cross-references
* RHEA: 35834
